TIMM50: innate immunity interactions
Curated in InnateDB. Organism: Homo sapiens.

- ADRB2 physically associates with TIMM50 (physical association). coimmunoprecipitation, epithelial cell, embryonic kidney cell line, PMID 23798571
- RNF2 (RING1B) physically associates with TIMM50 (physical association). anti bait coimmunoprecipitation, epithelial cell, prostate gland, PMID 24457600
- SUZ12 physically associates with TIMM50 (physical association). anti bait coimmunoprecipitation, epithelial cell, prostate gland, PMID 24457600